Ortholog: large subunit ribosomal protein L50
KEGG ortholog K17431
Symbol: MRPL50

Pathways
* Ribosome (map03010)

Functional classification
* KEGG Orthology (KO) > Brite Hierarchies > Protein families: genetic information processing > Ribosome
* Ribosome > Ribosomal proteins > Mitochondria/ Chloroplast > Large subunit
* Ribosomal proteins [br01610.html] > Ribosomal proteins in prokaryotes and eukaryotes

Genes in model organisms
* Homo sapiens (human): MRPL50
* Mus musculus (house mouse): Mrpl50
* Drosophila melanogaster (fruit fly): mRpL50
* Caenorhabditis elegans (nematode): mrpl-50
* Rattus norvegicus (rat): 120093591, Mrpl50

Cross-references
* GO: 0005762

References
* Koc EC et al. The large subunit of the mammalian mitochondrial ribosome. Analysis of the complement of ribosomal proteins present. J Biol Chem 276:43958-69 (2001) PMID:11551941
